Published model T_Maritima: tRNA Metabolism
Organism: Thermotoga maritima MSB8
2 reactions and 3 genes.
The model file names no subsystems; reactions are grouped by the subsystem or pathway that their identifiers have in BiGG, VMH, KEGG or MetaCyc, so a group may be only a fragment of its pathway.

reaction | equation | compartment | EC | gene rule | PMID
Aspartyl-tRNA synthetase (Asn) | L-Aspartate + ATP + tRNA(Asn) -> AMP + asptrna_asn + Diphosphate | cytoplasm | 6.1.1, 6.1.1.12, 6.1.1.23 | TM_1441 | -
Glutamyl-tRNA synthetase (Gln) | ATP + L-Glutamate + tRNA(Gln) -> AMP + glutrna_gln + Diphosphate | cytoplasm | 6.1.1.24 | TM_1875 or TM_1351 | -